Cst3: innate immunity interactions
Curated in InnateDB. Organism: Mus musculus.

Irf4 interacts with Cst3 (physical association; Cst3 dna). chromatin immunoprecipitation assay, dendritic cell, bone marrow-derived dendritic cell, PMID 24362890
Irf8 interacts with Cst3 (physical association; Cst3 dna). chromatin immunoprecipitation assays, myeloid progenitor cell, PMID 15947094; chromatin immunoprecipitation assay, dendritic cell, bone marrow-derived dendritic cell, PMID 24362890
Irf8 interacts with Cst3 (physical association; Irf8 dna, Cst3 dna). chromatin immunoprecipitation assays, myeloid progenitor cell, PMID 15947094; chromatin immunoprecipitation assay, dendritic cell, bone marrow-derived dendritic cell, PMID 24362890
Sfpi1 interacts with Cst3 (physical association; Cst3 dna). chromatin immunoprecipitation assays, myeloid progenitor cell, PMID 15947094